Automatic matches of the figure's words to Homo sapiens gene names (unchecked): TRG, TRD, TRA, TRB, SEMA7A, GRB2

Caption: miR-27 is a pleiotropic repressor of T-cell activation that targets TCR signaling pathway components and downstream effector cytokines. In rhadinovirus (i.e., HVS)-infected cells, HSUR 1 upregulates expression of T-cell activation proteins by mediating degradation of miR-27. Distantly related macaviruses (i.e., AlHV-1 and OvHV-2) instead encode homologs of miR-27 target genes. Adapted from Molecular Cell () with permission of the publisher.
Paper: Virus Meets Host MicroRNA: the Destroyer, the Booster, the Hijacker. Yang Eric Guo, et al. Mol Cell Biol. 2014 Oct;34(20):3780-3787. PMC4187717, FIG 3
Pathway figure: miR-27 is a pleiotropic repressor of T-cell activation that targets TCR signaling pathway components and downstream effector cytokines
